Fatty acid metabolism in Ophrys arachnitiformis subsp. archipelagi (Orchid) (Ophrys exaltata subsp. archipelagi)

Class: Lipid metabolism

Member: Palmitoyl-[acyl-carrier-protein] 4-desaturase 2, chloroplastic, gene SAD2, UniProt E3PZS3, EC 1.14.19.11, 1.14.19.2
  hexadecanoyl-[ACP] + 2 reduced [2Fe-2S]-[ferredoxin] + O2 + 2 H(+) = (4Z)-hexadecenoyl-[ACP] + 2 oxidized [2Fe-2S]-[ferredoxin] + 2 H2O [RHEA:38043]
  octadecanoyl-[ACP] + 2 reduced [2Fe-2S]-[ferredoxin] + O2 + 2 H(+) = (9Z)-octadecenoyl-[ACP] + 2 oxidized [2Fe-2S]-[ferredoxin] + 2 H2O [RHEA:11776]
  Cofactors: Fe(2+)
  Location: Plastid, chloroplast stroma
  Function: Converts stearoyl-ACP to oleoyl-ACP by introduction of a cis double bond between carbons 9 and 10 of the acyl chain. Converts palmitoyl-ACP to (4Z)-hexadec-4-enoyl-ACP by introduction of a cis double bond between carbons 4 and 5 of the acyl chain. Catalyzes the desaturation of saturated fatty acid 18:0 and 16:0 to generate 18:1 (delta-9) and 16:1 (delta-4) intermediates, expected to give rise to 9-alkenes and 12-alkenes, respectively.
Member: Palmitoyl-[acyl-carrier-protein] 4-desaturase 3, chloroplastic, gene SAD3, UniProt E3PZS0, EC 1.14.19.11
  hexadecanoyl-[ACP] + 2 reduced [2Fe-2S]-[ferredoxin] + O2 + 2 H(+) = (4Z)-hexadecenoyl-[ACP] + 2 oxidized [2Fe-2S]-[ferredoxin] + 2 H2O [RHEA:38043]
  Cofactors: Fe(2+)
  Location: Plastid, chloroplast stroma
